One subsystem of iZ_1308, a genome-scale metabolic model of Escherichia coli O157:H7 str. EDL933: 14 reactions and 14 genes.

1. D-serine dehydrogenase
   NADP+ + D-Serine <-> 2-Aminomalonate semialdehyde + H+ + NADPH  (cytosol)
   Genes: ydfG [Z2158]

2. L-serine dehydrogenase, EC 1.1.1.276
   NADP+ + L-Serine <-> 2-Aminomalonate semialdehyde + H+ + NADPH  (cytosol)
   Genes: ydfG [Z2158]

3. Glycerate kinase, EC 2.7.1.31, 2.7.1.165
   ATP + (R)-Glycerate -> D-Glycerate 2-phosphate + ADP + H+  (cytosol)
   Genes: yhaD [Z4476]

4. N-methyltryptophan oxidase, EC 1.5.3.2
   N-Methyltryptophan + H2O + O2 -> Formaldehyde + Hydrogen peroxide + L-Tryptophan  (cytosol)
   Genes: solA [Z1696]

5. Phosphoglycerate dehydrogenase, EC 1.1.1.95
   3-Phospho-D-glycerate + NAD+ -> 3-Phosphohydroxypyruvate + H+ + NADH  (cytosol)
   Genes: serA [Z4251]

6. Phosphoserine transaminase, EC 2.6.1.52
   3-Phosphohydroxypyruvate + L-Glutamate -> 2-Oxoglutarate + O-Phospho-L-serine  (cytosol)
   Genes: serC [Z1253]

7. Phosphoserine phosphatase (L-serine), EC 3.1.3.3
   H2O + O-Phospho-L-serine -> Phosphate + L-Serine  (cytosol)
   Genes: serB [Z5989]

8. Glycine hydroxymethyltransferase, reversible, EC 2.1.2.1
   L-Serine + 5,6,7,8-Tetrahydrofolate <-> Glycine + H2O + 5,10-Methylenetetrahydrofolate  (cytosol)
   Genes: glyA [Z3827]

9. Glycine C-acetyltransferase, EC 2.3.1.29, 2.3.1.37
   Acetyl-CoA + Glycine <-> L-2-Amino-3-oxobutanoate + CoA  (cytosol)
   Genes: kbl [Z5044]

10. L-serine deaminase, EC 4.3.1.15, 4.3.1.19, 4.3.1.17
   L-Serine -> Ammonium + Pyruvate  (cytosol)
   Genes: Z4464 or sdaA [Z2857] or sdaA [Z2857] or tnaA [Z5203]

11. Phospho-L-serine phosphatase (periplasmic), EC 3.1.3.3
   H2O + O-Phospho-L-serine -> Phosphate + L-Serine  (periplasm)
   Genes: aphA [Z5654]

12. Sarcosine oxidase, EC 1.5.3.1
   H2O + O2 + Sarcosine -> Formaldehyde + Glycine + Hydrogen peroxide  (cytosol)
   Genes: solA [Z1696]

13. D-serine deaminase, EC 4.3.1.18
   D-Serine -> Ammonium + Pyruvate  (cytosol)
   Genes: dsdA [Z3628]

14. L-threonine dehydrogenase, EC 1.1.1.103
   NAD+ + L-Threonine -> L-2-Amino-3-oxobutanoate + H+ + NADH  (cytosol)
   Genes: tdh [Z5043]

Subsystem: Glycine and Serine Metabolism